NR1I2: pathway-derived functional interactions
Reactome functional interaction network. Organism: Homo sapiens.

NR1I2 is functionally linked, without direction, to [same complex, shared input] MED1, NCOR1, NCOR2.
NR1I2 is functionally linked, without direction, to [shared input] SUMO3, UBE2I.